Relations of Homo sapiens LAP3 in Recon X, through Pathway Commons
The pairs below are inferred automatically from reactions and complexes. Any citations are for those, not for the pair itself.

LAP3 catalyses a step that follows the step catalysed by ABCA1 [PMID 200, 1908238, 1931152, 10574970, 14770309, 14770310 and 1 more]; BCAT1 [PMID 1908238, 1931152, 6933702, 9165094]; CNDP2 [PMID 964683, 1908238, 1931152, 4074331]; DPEP1 [PMID 964683, 1908238, 1931152, 4074331]; GGT1 [PMID 6126478, 15469854]; HACD1 [PMID 1908238, 1931152, 8602861, 8661012, 10395894, 10721716 and 1 more]; HACD2 [PMID 1908238, 1931152, 8602861, 8661012, 10395894, 10721716 and 1 more]; NME1 [PMID 1968061, 3511062, 12675513]; NME1-NME2 [PMID 1968061, 3511062, 12675513]; NME2 [PMID 1968061, 3511062, 12675513]; NME3 [PMID 1968061, 3511062, 12675513]; NME4 [PMID 1968061, 3511062, 12675513]; NME5 [PMID 1968061, 3511062, 12675513]; NME6 [PMID 1968061, 3511062, 12675513]; NME7 [PMID 1968061, 3511062, 12675513]; PKLR [PMID 1968061, 3511062, 12675513]; PKM [PMID 1968061, 3511062, 12675513]; SLC15A2 [PMID 12675513, 12905028]; SLC38A1 [PMID 1348489, 1376926, 1908238, 1931152, 7534987, 8954799 and 9 more]; SLC38A4 [PMID 1348489, 1376926, 1908238, 1931152, 7534987, 8954799 and 9 more]; SLC3A2 [PMID 200, 1348489, 1376926, 1908238, 1931152, 7534987 and 14 more]; SLC43A1 [PMID 1908238, 1931152, 12930836, 14624363, 15659399]; SLC43A2 [PMID 1908238, 1931152, 12930836, 14624363, 15659399]; SLC6A14 [PMID 1348489, 1376926, 1908238, 1931152, 7534987, 8954799 and 10 more]; SLC7A1 [PMID 1348489, 1376926, 1908238, 1931152, 7534987, 8954799 and 9 more].
LAP3 catalyses a step that follows the step catalysed by SLC7A2 [PMID 1348489, 1376926, 1908238, 1931152, 7534987, 8954799 and 9 more]; SLC7A3 [PMID 1348489, 1376926, 1908238, 1931152, 7534987, 8954799 and 9 more]; SLC7A5 [PMID 1908238, 1931152, 14770309, 14770310]; SLC7A6 [PMID 1908238, 1931152, 11546643, 14770309, 14770310, 18195088]; SLC7A7 [PMID 1908238, 1931152, 11546643, 18195088]; SLC7A8 [PMID 200, 1908238, 1931152, 10574970, 14770309, 14770310 and 1 more].
LAP3 catalyses a step that precedes the step catalysed by ABCA1 [PMID 200, 1908238, 1931152, 6126478, 10574970, 12675513 and 3 more]; ALDH1A3 [PMID 6884990, 12675513, 12810727]; ALDH3A1 [PMID 6884990, 12675513, 12810727]; ALDH3B1 [PMID 6884990, 12675513, 12810727]; ALDH3B2 [PMID 6884990, 12675513, 12810727]; ATG9B [PMID 12675513, 18042542]; BAAT [PMID 11980911, 12675513]; BCAT1 [PMID 1908238, 1931152, 6933702, 9165094]; CDO1 [PMID 12675513, 14514920]; CNDP1 [PMID 4919261, 6993048, 12473676, 12675513, 20178671]; CNDP2 [PMID 964683, 1908238, 1931152, 4074331, 4919261, 6993048 and 3 more]; DPEP1 [PMID 964683, 1908238, 1931152, 4074331, 12675513]; ENPP1 [PMID 3741411, 6884990, 10884298, 12239217, 12543708, 12675513 and 1 more]; GATM [PMID 8547310, 12675513]; GCLC [PMID 12675513]; GCLM [PMID 12675513]; GNMT [PMID 10843803, 11810299, 12675513]; GOT1 [PMID 7113743, 12675513, 15189131]; GSS [PMID 12675513]; NOS3 [PMID 12675513, 18042542]; NUDT12 [PMID 3741411, 6884990, 10884298, 12239217, 12543708, 12675513 and 1 more]; PEPD [PMID 2317925, 12675513, 14580160, 15552267, 18340504]; PPCS [PMID 12675513]; RPL36A [PMID 11923312, 12675513, 12906824, 15893380]; SHMT1 [PMID 8505317, 8611185, 9038835, 12675513].
LAP3 catalyses a step that precedes the step catalysed by SLC1A4 [PMID 6126478, 12675513, 14530974]; SLC1A5 [PMID 6126478, 12675513, 14530974]; SLC32A1 [PMID 12675513, 12750892, 15383652]; SLC36A1 [PMID 6126478, 11390972, 11959859, 12675513]; SLC38A1 [PMID 6126478, 10747860, 10891391, 10930503, 11325958, 11342143 and 1 more]; SLC38A2 [PMID 6126478, 10747860, 10891391, 10930503, 11325958, 11342143 and 1 more]; SLC38A4 [PMID 6126478, 10747860, 10891391, 10930503, 11325958, 11342143 and 1 more]; SLC38A5 [PMID 6126478, 12675513, 12845534, 18195088]; SLC3A1 [PMID 1908238, 1931152, 10958334, 11546643, 18195088, 19184091]; SLC3A2 [PMID 200, 1908238, 1931152, 6126478, 10574970, 10734121 and 7 more]; SLC43A1 [PMID 1908238, 1931152, 12930836, 14624363, 15659399]; SLC43A2 [PMID 1908238, 1931152, 6126478, 12675513, 12930836, 14624363 and 1 more]; SLC6A14 [PMID 6126478, 10747860, 10891391, 10930503, 11133652, 11325958 and 4 more]; SLC6A5 [PMID 6126478, 12675513, 12719981]; SLC7A10 [PMID 6126478, 10734121, 10863037, 12675513, 14770310]; SLC7A5 [PMID 1908238, 1931152, 6126478, 12634921, 12675513, 14770309 and 2 more]; SLC7A6 [PMID 1908238, 1931152, 6126478, 12675513, 14770309, 14770310]; SLC7A8 [PMID 200, 1908238, 1931152, 6126478, 10574970, 10734121 and 5 more]; SLC7A9 [PMID 1908238, 1931152, 10958334, 11546643, 18195088, 19184091]; TPP1 [PMID 3293467, 4778946, 6746633, 7171621, 12675513].
LAP3 controls consumption of L-cysteinylglycine [PMID 6126478, 12675513]; L-leucine [PMID 1908238, 1931152]; Leu-Leu [PMID 1908238, 1931152].
LAP3 controls production of L-cysteine [PMID 6126478, 12675513]; L-leucine [PMID 1908238, 1931152]; Leu-Leu [PMID 1908238, 1931152]; glycine [PMID 6126478, 12675513].